A biosynthetic gene cluster
Organism: Aspergillus nidulans FGSC A4 (NCBI taxon 227321)
Biosynthetic class: NRPS, Type I; PKS, Iterative type I
Locus: BN001305.1, positions 383588-417319. Evidence linking the locus to the compound: Enzymatic assays; Heterologous expression
Annotation: completeness complete, quality questionable.

Genes, in cluster order
ANIA_08408 (CBF80479.1; 498 aa, - strand): Cytochrome P450 monooxygenase (Eurofung). predicted role: biosynthetic, additional; domains p450
apdC (ANIA_08409, CBF80481.1; 333 aa, + strand): enoylreductase. role: scaffold biosynthesis (shown by heterologous expression; activity assay); domain order PKS_ER
ANIA_08410 (CBF80483.1; 624 aa, + strand): FAD-dependent monooxygenase (Eurofung). predicted role: biosynthetic, additional
apdA (ANIA_08411, CBF80485.1; 519 aa, - strand): PKS-NRPS hybrid. role: scaffold biosynthesis (shown by heterologous expression; other in vivo study; activity assay); domains p450
ANIA_08412 (CBF80487.1; 3930 aa, + strand): hybrid PKS-NRPS (Eurofung). predicted role: biosynthetic; domain order PKS_KS(Iterative-KS) - PKS_AT - PKS_DH - cMT - PKS_KR - PKS_PP - Condensation_LCL - AMP-binding - PP-binding - TD
ANIA_08413 (CBF80489.1; 487 aa, - strand): Exporter (Eurofung). predicted role: transport
ANIA_08414 (CBF80491.1; 730 aa, + strand): Putative Zn(II)2Cys6 transcription factor (Eurofung)
ANIA_11608 (CBF80493.1; 52 aa, - strand): hypothetical protein
ANIA_08415 (CBF80495.1; 438 aa, + strand): Acyl-CoA dehydrogenase (Eurofung). predicted role: biosynthetic, additional; domains Acyl-CoA_dh_N, Acyl-CoA_dh_M, Acyl-CoA_dh_1

Assembly line
Module 1 on ANIA_08412 (NRPS type1): condensation - adenylation selecting tyrosine, phenylalanine, tryptophan, 4-fluorophenylalanine [Activity assay]

References: PMID 17369821, PMID 20828130, PMID 25494235

This cluster makes aspyridone A, aspyridone B (MIBiG BGC0000959).

Compounds
aspyridone A: C19H23NO4, 329.1627 Da; SMILES CC[C@H](C)C[C@H](C)C(=O)C1=C(C(=CNC1=O)C2=CC=C(C=C2)O)O; bioactivity: cytotoxic; database ids pubchem:54710080
aspyridone B: C19H23NO5, 345.1576 Da; SMILES CC[C@H](C)C[C@H](C)C(=O)C1=C(C(=CNC1=O)C2=CC(=C(C=C2)O)O)O